MNXR164378: N(alpha)-acyl-L-glutamine aminoacylase

Reaction: L-glutamine (MNXM37) + a carboxylate (MNXM739617) = an N(2)-acyl-L-glutamine (MNXM8913) + H2O (WATER)
Not balanced or not checked.
Compounds:
- L-glutamine (MNXM37; chebi:58359), C5H10N2O3, charge 0, SMILES NC(=O)CC[C@H]([NH3+])C(=O)[O-]
- a carboxylate (MNXM739617; metacycM:Carboxylates), CO2*, charge -1, SMILES [*]C(=O)[O-]
- an N(2)-acyl-L-glutamine (MNXM8913; chebi:87584), C6H8N2O4*, charge -1, SMILES [*]C(=O)N[C@@H](CCC(N)=O)C(=O)[O-]
- H2O (WATER; mnx:WATER), H2O, charge 0, SMILES [H]O[H]
EC numbers: 3.5.1.133 (N(alpha)-acyl-L-glutamine aminoacylase)

The same reaction in each source database:
- MetaCyc RXN-19541: an Nalpha-acyl-L-glutamine + H2O => a carboxylate + L-glutamine
